Receptor: PCDHA8
Organism: Homo sapiens
Protein name: Protocadherin alpha-8

Ligands in cell-cell communication lists:
PCDHA8 (Protocadherin alpha-8): listed by CellChatDB v2; PCDH signalling; cell-cell contact; PMID 35253643, 32694982
PCDHGB1 (Protocadherin gamma-B1): listed by NicheNet v1; predicted